Organism: Leuconostoc citreum (strain KM20)

Sub-pathway: AMP from IMP
Step 1 of 2: Adenylosuccinate synthetase, gene purA (LCK_01279), UniProt B1N002, EC 6.3.4.4
  IMP + L-aspartate + GTP = N(6)-(1,2-dicarboxyethyl)-AMP + GDP + phosphate + 2 H(+) [RHEA:15753]
  Cofactors: Mg(2+)
  Location: Cytoplasm
  Evidence for the pathway: by sequence model

Pathway: AMP biosynthesis via de novo pathway (purine metabolism) in Leuconostoc citreum (strain KM20).
